Category: Saliva
Organism: Homo sapiens
Source: UniProt tissue, tissue

Members (14):
1. AZGP1, BDNF, BPIFA2, CST1, CST4, DNASE1, ENPP2, LEG1, LGALS3BP, LTF, PLAT, SERPINA5, SLURP1, TSLP